E3 ubiquitin ligase: FBXW11 (F-box and WD repeat domain containing 11)
Species: Homo sapiens
Database: UbiBrowser, known E3 ligase substrates
Description: E3 family: F-box

Substrates (29):
- DDIT4 (DNA damage inducible transcript 4): PMID 31406304
- PER2 (period circadian regulator 2): PMID 24658274
- PER1 (period circadian regulator 1): PMID 24658274
- PLK4 (polo like kinase 4): Here we show that centrosome amplification is normally inhibited by degradation of SAK/PK4 degradation, mediated by the SCF/Slimb ubiquitin ligase; PMID 19084407
- IKBKB (inhibitor of nuclear factor kappa B kinase subunit beta): PMID 10321728
- IFNAR1 (interferon alpha and beta receptor subunit 1): SCF(FBXW11) mediates the ubiquitination of IFNAR1
- FANCM (FA complementation group M): PMID 24658274
- BTRC (beta-transducin repeat containing E3 ubiquitin protein ligase): PMID 31406304
- SIPA1L2 (signal induced proliferation associated 1 like 2): PMID 24658274
- PDCD4 (programmed cell death 4): PMID 24658274
- CDC25B (cell division cycle 25B): PMID 21807946
- TBC1D4 (TBC1 domain family member 4): PMID 25515538
- FBXW11 (F-box and WD repeat domain containing 11): Association with the F-box proteins BTRC and FBXW11 targets the protein for ubiquitination by CUL1 and proteolysis by the ubiquitin-dependent proteasome pathway (By similarity)
- CDC25A (cell division cycle 25A): PMID 14681206
- RCAN1 (regulator of calcineurin 1): PMID 24658274
- CHUK (component of inhibitor of nuclear factor kappa B kinase complex): PMID 10321728
- FBXO5 (F-box protein 5): PMID 24658274
- CTNNB1 (catenin beta 1): SCF(FBXW11) mediates the ubiquitination of CTNNB1 and participates in Wnt signaling
- CLSPN (claspin): PMID 24658274
- BHLHE40 (basic helix-loop-helix family member e40): PMID 25202122
- YAP1 (Yes1 associated transcriptional regulator): PMID 24658274
- CEP68 (centrosomal protein 68): PMID 24658274
- NFKB1 (nuclear factor kappa B subunit 1): SCF(FBXW11) mediates the ubiquitination of NFKBIA, the degradation frees the associated NFKB1 to translocate into the nucleus and to activate transcription
- WEE1 (WEE1 G2 checkpoint kinase): In the present study, we have identified the beta-transducin repeat-containing protein 1/2 (beta-TrCP1/2) F-box protein-containing SKP1/Cul1/F-box protein (SCF) complex (SCF(beta-TrCP1/2)) as an E3 ubiquitin ligase for Wee1A ubiquitination; PMID 15070733
- PRLR (prolactin receptor): PMID 15082796
- REST (RE1 silencing transcription factor): PMID 24658274
- DLG1 (discs large MAGUK scaffold protein 1): PMID 24658274
- DEPTOR (DEP domain containing MTOR interacting protein): PMID 24658274
- NFKBIA (NFKB inhibitor alpha): Increasing cellular levels of HOS substrate (phosphorylated IkappaBalpha) by activating IkappaB kinase inhibited HOS ubiquitination and led to stabilization of HOS, indicating that interaction between HOS and its substrate might protect HOS from proteolysis; PMID 14707120
